LysR family transcriptional regulator, quorum-sensing system regulator MvfR
KEGG ortholog K19735
Symbol: mvfR, pqsR

[Pathways]
Quorum sensing (map02024)
Biofilm formation - Pseudomonas aeruginosa (map02025)

[Functional classification]
KEGG Orthology (KO) > Brite Hierarchies > Protein families: genetic information processing > Transcription factors
Transcription factors > Prokaryotic type > Helix-turn-helix > LysR family

[Genes in model organisms]
Pseudomonas aeruginosa PAO1: mvfR

[Cross-references]
COG: COG0583

[References]
Zaborina O et al. Dynorphin activates quorum sensing quinolone signaling in Pseudomonas aeruginosa. PLoS Pathog 3:e35 (2007) doi:10.1371/journal.ppat.0030035
